Pathway figure: Ferroptosis in cancer therapy: a novel approach to reversing drug resistance
Paper: Ferroptosis in cancer therapy: a novel approach to reversing drug resistance. Chen Zhang, et al. Mol Cancer. 2022;21:47. PMC8840702, F1
Possible Homo sapiens genes, matched automatically to the figure's text: ATF3, GSR, GPX4, AR, KIF20A, LCN2, POR, LOX, ARF6, ACSL4, LPCAT3
Possible Mus musculus genes, matched automatically to the figure's text: Atf3, Gsr, Gpx4, Ar, Kif20a, Lcn2, Od, Por, pl, Lox, Arf6, Acsl4, Lpcat3

Caption: Mechanisms governing ferroptosis and reversing chemotherapy resistance. Three pathways initiate the process of ferroptosis and chemotherapy resistance reversal: the canonical GPX4-regulated pathway, iron metabolism pathway and lipid metabolism pathway. Regulation of the canonical GPX4-regulated pathway is as follows: ① Directly inhibit GPX4 by upregulating miR-324-3p or downregulating AR and KIF20A. ② Inhibit GSH biosynthesis by ent-kaurane diterpenoids. ③ Inhibit cystine uptake by erastin and sorafenib or upregulating miR-375 and ATF3. Regulation of the iron metabolism pathway is as follows: ④ Increase cellular LIP by DHA, downregulating DMT1 and LCN2. Regulation of the lipid metabolism pathway is as follows: ⑤ Target ACSL4 by downregulating ARF6. ⑥ Target LOX by downregulating miR-522. xCT: cystine/glutamate antiporter; ATF3: activating transcription factor 3; GSH: glutathione; GPX4: glutathione peroxidase 4; AR: androgen receptor; LIP: labile iron pool; DHA: dihydroartemisinin; DMT1: divalent metal transporter 1; LCN2: lipocalin 2; ROS: reactive oxygen species; PLOH: phospholipid alcohols; PLOOH: phospholipid hydroperoxides; PUFA: polyunsaturated fatty acid; ARF6: ADP ribosylation factor 6; ACSL4: acyl-CoA synthetase long chain family member 4; CoA: coenzyme A; LPCAT: lysophosphatidylcholine acyltransferase; PL: phospholipid; LOX: lipoxygenases; POR: cytochrome P450 oxidoreductase
